Zfhx3 (MGI:MGI:99948)
Organism: Mus musculus
Type: Gene Ontology causal activity model

Annotated activities:
- Zfhx3 acts causally upstream of or within negative regulation of transcription by RNA polymerase II [sequence orthology: GO_REF:0000008]
Other statements:
- Zfhx3 (located in mitochondrion (part of brain)) [high throughput direct assay: PMID 14651853]
- Zfhx3 (located in mitochondrion (part of heart)) [high throughput direct assay: PMID 14651853]
- Zfhx3 (located in mitochondrion (part of liver)) [high throughput direct assay: PMID 14651853]
- Zfhx3 (located in mitochondrion (part of metanephros)) [high throughput direct assay: PMID 14651853]
- Zfhx3 (part of transcription regulator complex) [sequence orthology: GO_REF:0000008]